axin1 (ZFIN:ZDB-GENE-000403-1)
GO-CAM causal activity model. Organism: Danio rerio.

Annotated activities:
- axin1 acts causally upstream of or within lens placode formation [mutant phenotype: PMID 9007240]
- axin1 acts causally upstream of or within negative regulation of canonical Wnt signaling pathway [genetic interaction: PMID 19517013]
- axin1 acts causally upstream of or within determination of left/right symmetry [mutant phenotype: PMID 17678853]
- axin1 acts causally upstream of or within eye development [genetic interaction: PMID 16854974]
- axin1 acts causally upstream of or within dorsal/ventral pattern formation [direct assay: PMID 17681137]
- axin1 acts causally upstream of or within forebrain neuron fate commitment [mutant phenotype: PMID 9010204]
- axin1 acts causally upstream of or within neural plate anterior/posterior regionalization [mutant phenotype: PMID 11390362]
- axin1 acts causally upstream of or within forebrain development [mutant phenotype: PMID 9007240]
- axin1 acts causally upstream of or within embryonic eye morphogenesis [mutant phenotype: PMID 18356958]
- axin1 acts causally upstream of or within regulation of JNK cascade [direct assay: PMID 17681137]
- axin1 acts causally upstream of or within muscle cell development [genetic interaction: PMID 19517013]
- axin1 acts causally upstream of or within negative regulation of Wnt signaling pathway [mutant phenotype: PMID 15539488]
- axin1 acts causally upstream of or within Wnt signaling pathway (part of somitogenesis) [genetic interaction: PMID 19517013]
- axin1 acts causally upstream of or within olfactory placode formation [mutant phenotype: PMID 9007240]
- axin1 acts causally upstream of or within fin regeneration [mutant phenotype: PMID 17185322]
- axin1 acts causally upstream of or within forebrain anterior/posterior pattern specification [mutant phenotype: PMID 11390362]
Other statements:
- axin1 (part of beta-catenin destruction complex) [direct assay: PMID 11390362]